exoenzyme C3, Clostridium botulinum
Mus musculus, Comparative Toxicogenomics Database, MeSH C063007

Exoenzyme C3, Clostridium botulinum results in decreased expression of mRNA:
- Atf2, Cebpz, E2f1, Stat6 (PMID 27351882)

Exoenzyme C3, Clostridium botulinum affects the expression of protein:
- Cdkn1a, Ptgs2 (PMID 27351882)

Exoenzyme C3, Clostridium botulinum results in increased expression of mRNA:
- Cdkn1a, Sp1 (PMID 27351882)

Exoenzyme C3, Clostridium botulinum results in decreased expression of protein:
- Ddit3 (PMID 27351882)

Exoenzyme C3, Clostridium botulinum results in increased phosphorylation of protein:
- Jun (PMID 27351882)

Interactions in context:
- exoenzyme C3, Clostridium botulinum inhibits the reaction [Rotenone results in increased expression of GJA1 protein] (PMID 30769001)
- exoenzyme C3, Clostridium botulinum inhibits the reaction [Rotenone affects the localization of RHOA protein] (PMID 30769001)
- exoenzyme C3, Clostridium botulinum inhibits the reaction [Rotenone results in increased expression of SNCA protein] (PMID 30769001)

Effects on cell and tissue processes:
- exoenzyme C3, Clostridium botulinum promotes the reaction [skepinone-L results in decreased cell population proliferation], in Hippocampus, Cell Line (PMID 27351882)
- exoenzyme C3, Clostridium botulinum results in decreased cell population proliferation, in Hippocampus, Cell Line (PMID 27351882)
- exoenzyme C3, Clostridium botulinum inhibits the reaction [[Rotenone affects dopamine uptake] which results in decreased uptake of Dopamine], in Embryo, Mammalian, Mesencephalon, Cells, Cultured (PMID 30769001)
- exoenzyme C3, Clostridium botulinum inhibits the reaction [Rotenone results in increased filamentous actin], in Embryo, Mammalian, Mesencephalon, Cells, Cultured (PMID 30769001)
- exoenzyme C3, Clostridium botulinum inhibits the reaction [Rotenone results in decreased neuron projection extension], in Embryo, Mammalian, Mesencephalon, Cells, Cultured (PMID 30769001)
